A compound

Properties
- Formula: C15H23Br2Cl
- Exact mass: 395.9855
- Mol weight: 398.60

This compound is Nidificene.
KEGG compound C17116
Also called: Intricatene

Cross-references
- CAS: 54928-01-7
- PubChem: 135626082
- KNApSAcK: C00021621
